# GASK1B
Organism: Homo sapiens
Identifier: Q6UWH4
Protein name: Golgi-associated kinase 1B

Regulation collected from pathway and interaction resources:
- AR (Androgen receptor) regulates transcription of GASK1B [HTRIdb; PMID 20610535]

Intercellular roles and location: intracellular, transmembrane, transmembrane predicted